Pathway figure: Mechanism by which the PTEN-PI3K-AKT-MDM2 signaling axis exerts control over HIF1A degradation in cytoplasm under hypoxic conditions via the MDM2 E3 ligase and 26 S proteasome
Paper: MDM2 Regulates Hypoxic Hypoxia-inducible Factor 1α Stability in an E3 Ligase, Proteasome, and PTEN-Phosphatidylinositol 3-Kinase-AKT-dependent Manner. Shweta Joshi, et al. J Biol Chem. 2014 Aug 15;289(33):22785-22797. PMC4132784, FIGURE 7
Automatic matches of the figure's words to Homo sapiens gene names (unchecked): PDK1, PTEN, MDM2, PI3, VHL, RBX1

Caption: Mechanism by which the PTEN-PI3K-AKT-MDM2 signaling axis exerts control over HIF1α degradation in cytoplasm under hypoxic conditions via the MDM2 E3 ligase and 26 S proteasome. PI3K inhibitors block Ser166 phosphorylation of MDM2 resulting in cytoplasmic localization of MDM2; this new signaling pathway is therefore predicted to have therapeutic implications for the control of the HIF1α-VEGF axis in PI3K inhibitor cancer therapeutics.
